Cav1.1 voltage-gated calcium channel complex, CACNA2D1-CACNB2-CACNG1 variant
Organism: Homo sapiens
Complex Portal accession: CPX-8699
Also called: Cav1.1 L‐type channel complex; Skeletal muscle dihydropyridin receptor complex; Skeletal muscle voltage-gated calcium channel complex
Assembly: Heteropentamer

Voltage‐gated calcium channel which reacts to membrane depolarization by opening to allow Ca2+ to move down an electrochemical gradient. The L-type, high voltage-activated Cav1.1 channel is responsible for the excitation-contraction coupling that causes contraction of skeletal muscles in response to changes in membrane potential, relaying an excitatory depolarization in the T-tubular membrane to the calcium release channel in the sarcoplasmic membrane. The action potential-induced conformational changes of the complex activates the type 1 ryanodine receptor (P21817), which releases Ca2+ from the sarcoplasmic reticulum, triggering muscle contraction.

Properties: The transmembrane regions of the alpha1 subunits all share the canonical voltage-gated ion channel fold, consisting of four homologous repeats, each containing six transmembrane helices (S1-S6), are interwoven in a domain-swapped manner. The four sets of S5 and S6 segments enclose the central pore domain, which is responsible for the selective Ca2+ permeation. The S1-S4 segments in each repeat constitute the voltage sensing domains that undergo conformational shifts in response to membrane potential changes, transmitting the electric signals to pore gating. Beta subunits bind via their guanylate kinase domain to the alpha1 subunit, increasing folding of the channels and protecting the channels from endoplasmic reticulum (ER)‐associated proteasomal degradation. The alpha2delta subunit produces an additional increase in current density

Gene Ontology: T-tubule (GO:0030315); positive regulation of muscle contraction (GO:0045933); calcium ion transmembrane transport (GO:0070588); L-type voltage-gated calcium channel complex (GO:1990454); voltage-gated calcium channel activity (GO:0005245); calcium ion binding (GO:0005509)

Components:
CACNA2D1 processed chain (Voltage-dependent calcium channel subunit alpha-2/delta-1, UniProt P54289-PRO_0000005001), 1 copy
CACNA2D1 processed chain (Voltage-dependent calcium channel subunit alpha-2/delta-1, UniProt P54289-PRO_0000005002), 1 copy
CACNG1 (Voltage-dependent calcium channel gamma-1 subunit, UniProt Q06432), 1 copy
CACNB2 (Voltage-dependent L-type calcium channel subunit beta-2, UniProt Q08289), 1 copy
CACNA1S (Voltage-dependent L-type calcium channel subunit alpha-1S, UniProt Q13698), 1 copy

Disease: Hypokalemic periodic paralysis (hypoPP) is characterised by episodes of muscle paralysis lasting from a few to 24-48 hours and associated with a fall in blood potassium levels. Prevalence is estimated at around 1 in 100,000. The paralysis most often affects the four limbs, thus resulting in tetraplegia. Principle triggering factors include meals rich in carbohydrates and rest after exercise. Around 70% of cases are associated with mutations in the muscle calcium channel gene CACNA1S [MONDO:0008223].; Malignant hyperthermia (MH) is a pharmacogenetic disorder of skeletal muscle that presents as a hypermetabolic response to potent volatile anesthetic gases such as halothane, sevoflurane, desflurane and the depolarizing muscle relaxant succinylcholine, and rarely in humans, to stresses such as vigorous exercise and heat. The classic signs of MH include marked hyperthermia, tachycardia, tachypnea, increased carbon dioxide production, increased oxygen consumption, acidosis, muscle rigidity and rhabdomyolysis, all of which are related to a hypermetabolic response. In humans, the syndrome is inherited in autosomal dominant pattern [MONDO:0018493].
Rhea reactions: RHEA:29671
Evidence: biological system reconstruction evidence based on homology evidence used in manual assertion (ECO:0005610)
References: PMID 27273705, PMID 26680202